Lysophosphatidylglycerols (cpd36348) in ModelSEED biochemistry

Synonyms: a lysophosphatidylglycerol; lysoPG

MetaCyc Lysophosphatidylglycerols

Formed in:
- Lysophosphatidylglycerols [outside] <=> Lysophosphatidylglycerols [inside] (rxn46247)
- Glycerophosphoglycerol + 2-ACYL-GPE <=> Glycerophosphoethanolamine + Lysophosphatidylglycerols (rxn57307)